lnx2b (ZFIN:ZDB-GENE-040426-2500)
GO-CAM causal activity model. Organism: Danio rerio.

Annotated activities:
- lnx2b acts causally upstream of or within not protein K63-linked ubiquitination [PMID 19668196]
- lnx2b acts causally upstream of or within exocrine pancreas development [PMID 26392552]
- lnx2b acts causally upstream of or within protein K48-linked ubiquitination [PMID 19668196]
- lnx2b acts causally upstream of or within protein ubiquitination [PMID 19668196]
- lnx2b has protein binding; input dharma [PMID 19668196]
- lnx2b has ubiquitin-protein transferase activity [PMID 19668196]
Other statements:
- lnx2b has no recorded location [GO_REF:0000015]